TGFB1
Type: protein
Organism: Homo sapiens
Identifier: P01137
Protein name: Transforming growth factor beta-1 proprotein

Targets:
1. TGFB1 up-regulates Activated PSC (phenotype). PMID 38540204
2. TGFB1 up-regulates Angiogenesis (phenotype) (indirect). PMID 17326328
3. TGFB1 increases the expression of CDKN1B (indirect). PMID 17283133
4. TGFB1 up-regulates NfKb-p65/p50 (complex) (indirect). PMID 18586026
5. TGFB1 up-regulates the activity of PIK3CG (indirect). PMID 19114990
6. TGFB1 up-regulates the activity of SHC1 (indirect). PMID 17673906
7. TGFB1 down-regulates CDK2 (indirect); target in CyclinE/CDK2. PMID 10611320
8. TGFB1 down-regulates the activity of CyclinE/CDK2 (complex) (indirect). PMID 10611320
9. TGFB1 down-regulates MEF2D (indirect). PMID 14739161
10. TGFB1 down-regulates MYOG (indirect). PMID 14739161
11. TGFB1 down-regulates SKP2 (indirect). PMID 21212736
12. TGFB1 up-regulates the activity of Av/b1 integrin (complex) by binding. PMID 21900405
13. TGFB1 up-regulates the activity of Av/b3 integrin (complex) by binding. PMID 21900405
14. TGFB1 up-regulates the activity of Av/b5 integrin (complex) by binding. PMID 21900405
15. TGFB1 up-regulates the activity of Av/b6 integrin (complex) by binding. PMID 21900405
16. TGFB1 up-regulates the activity of Av/b8 integrin (complex) by binding. PMID 21900405
17. TGFB1 up-regulates the activity of PI3K (complex) by binding. PMID 19114990
18. TGFB1 up-regulates the activity of PIK3R1 by binding. PMID 19114990
19. TGFB1 up-regulates the activity of PPP2R2A by binding. PMID 19114990
20. TGFB1 up-regulates the activity of TGFB1 by binding. PMID 16885528
21. TGFB1 up-regulates TGFBR1 by binding. PMID 26194464
22. TGFB1 up-regulates the activity of TGFBR1 by binding. PMID 22326956, PMID 22703233
23. TGFB1 up-regulates TGFBR2 by binding. PMID 26194464
24. TGFB1 up-regulates the activity of TGFBR2 by binding. PMID 1310899
25. TGFB1 down-regulates the activity of PAX8 by binding. PMID 14623893
26. TGFB1 increases the expression of ACTA2 by transcriptional regulation. PMID 11988769, PMID 20846954
27. TGFB1 increases the expression of ANKH by transcriptional regulation (indirect). PMID 20930330
28. TGFB1 increases the expression of CDKN2B by transcriptional regulation (indirect). PMID 7592908
29. TGFB1 increases the expression of COL1A1 by transcriptional regulation. PMID 35816922
30. TGFB1 increases the expression of COL1A2 by transcriptional regulation (indirect). PMID 8182090
31. TGFB1 increases the expression of COL4A1 by transcriptional regulation (indirect). PMID 20846954
32. TGFB1 increases the expression of ENG by transcriptional regulation (indirect). PMID 21146604
33. TGFB1 increases the expression of ENPP1 by transcriptional regulation (indirect). PMID 20930330
34. TGFB1 increases the expression of HBA1 by transcriptional regulation (indirect). PMID 8142649
35. TGFB1 increases the expression of HBB by transcriptional regulation (indirect). PMID 8142649
36. TGFB1 increases the expression of ITGA2 by transcriptional regulation (indirect). PMID 1744142
37. TGFB1 increases the expression of LPL by transcriptional regulation (indirect). PMID 11742878
38. TGFB1 increases the expression of LPP by transcriptional regulation (indirect). PMID 22886954
39. TGFB1 increases the expression of MYOCD by transcriptional regulation (indirect). PMID 21673106
40. TGFB1 increases the expression of SLC20A1 by transcriptional regulation (indirect). PMID 20930330
41. TGFB1 increases the expression of TAGLN by transcriptional regulation (indirect). PMID 20846954
42. TGFB1 represses the expression of BGLAP by transcriptional regulation (indirect). PMID 11331591
43. TGFB1 represses the expression of CCNA2 by transcriptional regulation (indirect). PMID 7592630
44. TGFB1 represses the expression of CDK4 by transcriptional regulation (indirect). PMID 8402878
45. TGFB1 represses the expression of DNAH10 by transcriptional regulation (indirect). PMID 31836722
46. TGFB1 represses the expression of ITGA3 by transcriptional regulation (indirect). PMID 1744142
47. TGFB1 represses the expression of KRT1 by transcriptional regulation (indirect). PMID 16258965
48. TGFB1 represses the expression of OMD by transcriptional regulation (indirect). PMID 16970923
49. TGFB1 represses the expression of PAX6 by transcriptional regulation (indirect). PMID 17251190
50. TGFB1 represses the expression of RNF111 by transcriptional regulation (indirect). PMID 14657019
51. TGFB1 represses the expression of RUNX2 by transcriptional regulation (indirect). PMID 11331591
52. TGFB1 represses the expression of SALL2 by transcriptional regulation (indirect). PMID 21228219
53. TGFB1 represses the expression of SFTPB by transcriptional regulation (indirect). PMID 18003659
54. TGFB1 represses the expression of SLC5A5 by transcriptional regulation (indirect). PMID 14623893
55. TGFB1 represses the expression of TFAP4 by transcriptional regulation (indirect). PMID 21228219
56. TGFB1 represses the expression of TSHB by transcriptional regulation. PMID 14623893